Pathway: protein ubiquitination
Organism: Bos taurus (Bovine) (part 4 of 4)

Class: Protein modification

Member: E3 ubiquitin-protein ligase TRIM13, gene TRIM13, UniProt Q32L60, EC 2.3.2.27
  S-ubiquitinyl-[E2 ubiquitin-conjugating enzyme]-L-cysteine + [acceptor protein]-L-lysine = [E2 ubiquitin-conjugating enzyme]-L-cysteine + N(6)-ubiquitinyl-[acceptor protein]-L-lysine.
  Location: Endoplasmic reticulum membrane; Single-pass membrane protein
  Evidence for the pathway: by similarity
Member: E3 ubiquitin-protein ligase TRIM17, gene TRIM17, UniProt Q2T9Z0, EC 2.3.2.27
  S-ubiquitinyl-[E2 ubiquitin-conjugating enzyme]-L-cysteine + [acceptor protein]-L-lysine = [E2 ubiquitin-conjugating enzyme]-L-cysteine + N(6)-ubiquitinyl-[acceptor protein]-L-lysine.
  Location: Cytoplasm. Lysosome
Member: Tripartite motif-containing protein 2, gene TRIM2, UniProt A4IF63, EC 2.3.2.27
  S-ubiquitinyl-[E2 ubiquitin-conjugating enzyme]-L-cysteine + [acceptor protein]-L-lysine = [E2 ubiquitin-conjugating enzyme]-L-cysteine + N(6)-ubiquitinyl-[acceptor protein]-L-lysine.
  Location: Cytoplasm
  Function: UBE2D1-dependent E3 ubiquitin-protein ligase that mediates the ubiquitination of NEFL and of phosphorylated BCL2L11. Plays a neuroprotective function. May play a role in neuronal rapid ischemic tolerance. Plays a role in antiviral immunity and limits New World arenavirus infection independently of its ubiquitin ligase activity.
Member: E3 ubiquitin-protein ligase TRIM21, gene TRIM21, UniProt Q7YRV4, EC 2.3.2.27
  S-ubiquitinyl-[E2 ubiquitin-conjugating enzyme]-L-cysteine + [acceptor protein]-L-lysine = [E2 ubiquitin-conjugating enzyme]-L-cysteine + N(6)-ubiquitinyl-[acceptor protein]-L-lysine.
  Location: Cytoplasm. Cytoplasmic vesicle, autophagosome. Nucleus. Cytoplasm, P-body. Cytoplasm, Stress granule
  Function: E3 ubiquitin-protein ligase whose activity is dependent on E2 enzymes, UBE2D1, UBE2D2, UBE2E1 and UBE2E2. Forms a ubiquitin ligase complex in cooperation with the E2 UBE2D2 that is used not only for the ubiquitination of USP4 and IKBKB but also for its self-ubiquitination. Component of cullin-RING-based SCF (SKP1-CUL1-F-box protein) E3 ubiquitin-protein ligase complexes such as SCF(SKP2)-like complexes. A TRIM21-containing SCF(SKP2)-like complex is shown to mediate ubiquitination of CDKN1B ('Thr-187' phosphorylated-form), thereby promoting its degradation by the proteasome. Monoubiquitinates IKBKB that will negatively regulates Tax-induced NF-kappa-B signaling. Negatively regulates IFN-beta production post-pathogen recognition by catalyzing polyubiquitin-mediated degradation of IRF3. Mediates the ubiquitin-mediated proteasomal degradation of IgG1 heavy chain, which is linked to the VCP-mediated ER-associated degradation (ERAD) pathway. Promotes IRF8 ubiquitination, which enhanced the ability of IRF8 to stimulate cytokine genes transcription in macrophages. Plays a role in the regulation of the cell cycle progression. Enhances the decapping activity of DCP2. Exists as a ribonucleoprotein particle present in all mammalian cells studied and composed of a single polypeptide and one of four small RNA molecules. At least two isoforms are present in nucleated and red blood cells, and tissue specific differences in RO/SSA proteins have been identified. The common feature of these proteins is their ability to bind HY RNAs.2. Involved in the regulation of innate immunity and the inflammatory response in response to IFNG/IFN-gamma. Organizes autophagic machinery by serving as a platform for the assembly of ULK1, Beclin 1/BECN1 and ATG8 family members and recognizes specific autophagy targets, thus coordinating target recognition with assembly of the autophagic apparatus and initiation of autophagy. Also regulates autophagy through FIP200/RB1CC1 ubiquitination and subsequent decreased protein stability. Represses the innate antiviral response by facilitating the formation of the NMI-IFI35 complex through 'Lys-63'-linked ubiquitination of NMI. During viral infection, promotes cell pyroptosis by mediating 'Lys-6'-linked ubiquitination of ISG12a/IFI27, facilitating its translocation into the mitochondria and subsequent CASP3 activation. When up-regulated through the IFN/JAK/STAT signaling pathway, promotes 'Lys-27'-linked ubiquitination of MAVS, leading to the recruitment of TBK1 and up-regulation of innate immunity. Mediates 'Lys-63'-linked polyubiquitination of G3BP1 in response to heat shock, leading to stress granule disassembly.
Member: E3 ubiquitin-protein ligase TRIM38, gene TRIM38, UniProt Q58DK8, EC 2.3.2.27
  S-ubiquitinyl-[E2 ubiquitin-conjugating enzyme]-L-cysteine + [acceptor protein]-L-lysine = [E2 ubiquitin-conjugating enzyme]-L-cysteine + N(6)-ubiquitinyl-[acceptor protein]-L-lysine.
  Location: Cytoplasm
  Function: E3 ubiquitin-protein and E3 SUMO-protein ligase that acts as a regulator of innate immunity. Acts as a negative regulator of type I interferon IFN-beta production by catalyzing 'Lys-48'-linked polyubiquitination of AZI2/NAP1, leading to its degradation. Mediates 'Lys-48'-linked polyubiquitination and proteasomal degradation of the critical TLR adapter TICAM1, inhibiting TLR3-mediated type I interferon signaling. Acts as a positive regulator of the cGAS-STING pathway by acting as a E3 SUMO-protein ligase: mediates sumoylation of CGAS and STING, preventing their degradation and thereby activating the innate immune response to DNA virus (By similarity). Also acts as a negative regulator of NF-kappa-B signaling independently of its E3 protein ligase activity by promoting lysosome-dependent degradation of TAB2 and TAB3 adapters (By similarity).
  Evidence for the pathway: by similarity
Member: E3 ubiquitin-protein ligase TRIM56, gene TRIM56, UniProt E1BD59, EC 2.3.2.27
  S-ubiquitinyl-[E2 ubiquitin-conjugating enzyme]-L-cysteine + [acceptor protein]-L-lysine = [E2 ubiquitin-conjugating enzyme]-L-cysteine + N(6)-ubiquitinyl-[acceptor protein]-L-lysine.
  Location: Cytoplasm
  Function: E3 ubiquitin-protein ligase that plays a key role in innate antiviral immunity by mediating ubiquitination of CGAS and STING1 (PubMed:21289118). In response to pathogen- and host-derived double-stranded DNA (dsDNA), targets STING1 to 'Lys-63'-linked ubiquitination, thereby promoting its homodimerization, a step required for the production of type I interferon IFN-beta (By similarity). Also mediate monoubiquitination of CGAS, thereby promoting CGAS oligomerization and subsequent activation (By similarity). Independently of its E3 ubiquitin ligase activity, positive regulator of TLR3 signaling. Potentiates extracellular double stranded RNA (dsRNA)-induced expression of IFNB1 and interferon-stimulated genes ISG15, IFIT1/ISG56, CXCL10, OASL and CCL5/RANTES (By similarity). Restricts bovine viral diarrhea virus (BVDV) replication (PubMed:21289118).
  Evidence for the pathway: by similarity
Member: E3 ubiquitin-protein ligase TRIM71, gene TRIM71, UniProt E1BJS7, EC 2.3.2.27
  S-ubiquitinyl-[E2 ubiquitin-conjugating enzyme]-L-cysteine + [acceptor protein]-L-lysine = [E2 ubiquitin-conjugating enzyme]-L-cysteine + N(6)-ubiquitinyl-[acceptor protein]-L-lysine.
  Location: Cytoplasm, P-body
  Function: E3 ubiquitin-protein ligase that cooperates with the microRNAs (miRNAs) machinery and promotes embryonic stem cells proliferation and maintenance (By similarity). Binds to miRNAs and associates with AGO2, participating in post-transcriptional repression of transcripts such as CDKN1A (By similarity). In addition, participates in post-transcriptional mRNA repression in a miRNA independent mechanism (By similarity). Facilitates the G1-S transition to promote rapid embryonic stem cell self-renewal by repressing CDKN1A expression. Required to maintain proliferation and prevent premature differentiation of neural progenitor cells during early neural development: positively regulates FGF signaling by controlling the stability of SHCBP1 (By similarity). Specific regulator of miRNA biogenesis. Binds to miRNA MIR29A hairpin and postranscriptionally modulates MIR29A levels, which indirectly regulates TET proteins expression (By similarity).
Member: E3 ubiquitin-protein ligase TRIM9, gene TRIM9, UniProt Q29RQ5, EC 2.3.2.27
  S-ubiquitinyl-[E2 ubiquitin-conjugating enzyme]-L-cysteine + [acceptor protein]-L-lysine = [E2 ubiquitin-conjugating enzyme]-L-cysteine + N(6)-ubiquitinyl-[acceptor protein]-L-lysine.
  Location: Cytoplasm. Cell projection, dendrite. Cytoplasmic vesicle, secretory vesicle, synaptic vesicle. Synapse. Cytoplasm, cytoskeleton
  Evidence for the pathway: by similarity
Member: E3 ubiquitin-protein ligase TRIP12, gene TRIP12, UniProt E1B7Q7, EC 2.3.2.26
  S-ubiquitinyl-[E2 ubiquitin-conjugating enzyme]-L-cysteine + [acceptor protein]-L-lysine = [E2 ubiquitin-conjugating enzyme]-L-cysteine + N(6)-ubiquitinyl-[acceptor protein]-L-lysine.
  Regulation: Preferentially modifies 'Lys-29' in the proximal ubiquitin in a 'Lys-48'-linked di-ubiquitin chain.
  Location: Nucleus, nucleoplasm. Nucleus. Chromosome
  Function: E3 ubiquitin-protein ligase involved in ubiquitin fusion degradation (UFD) pathway and regulation of DNA repair. Part of the ubiquitin fusion degradation (UFD) pathway, a process that mediates ubiquitination of protein at their N-terminus, regardless of the presence of lysine residues in target proteins. Acts as a key regulator of DNA damage response by acting as a suppressor of RNF168, an E3 ubiquitin-protein ligase that promotes accumulation of 'Lys-63'-linked histone H2A and H2AX at DNA damage sites, thereby acting as a guard against excessive spreading of ubiquitinated chromatin at damaged chromosomes. In normal cells, mediates ubiquitination and degradation of isoform p19ARF/ARF of CDKN2A, a lysine-less tumor suppressor required for p53/TP53 activation under oncogenic stress. In cancer cells, however, isoform p19ARF/ARF and TRIP12 are located in different cell compartments, preventing isoform p19ARF/ARF ubiquitination and degradation. Does not mediate ubiquitination of isoform p16-INK4a of CDKN2A. Also catalyzes ubiquitination of NAE1 and SMARCE1, leading to their degradation. Ubiquitination and degradation of target proteins is regulated by interaction with proteins such as MYC, TRADD or SMARCC1, which disrupt the interaction between TRIP12 and target proteins. Mediates ubiquitination of ASXL1: following binding to N(6)-methyladenosine methylated DNA, ASXL1 is ubiquitinated by TRIP12, leading to its degradation and subsequent inactivation of the PR-DUB complex. Specifically assembles 'Lys-29'-linked ubiquitin chains and acts as a branching factor by adding 'Lys-29'-linked conjugates onto 'Lys-48'-linked chains, thereby forming 'Lys-29/Lys-48'-branched ubiquitin chains that accelerate proteasomal degradation of target proteins. Mediates ubiquitination of OTUD5 in cooperation with the 'Lys-48'-specific E3 ligase UBR5, resulting in assembly of 'Lys-29/Lys-48'-branched ubiquitin chains on OTUD5 and its proteasomal degradation; TRIP12-OTUD5 antagonism regulates TNF-induced NF-kappa-B signaling. Acts as a ubiquitin chain elongation factor that cooperates with CUL3-KEAP1 to ensure robust ubiquitination and proteasomal degradation of NFE2L2/NRF2, thereby accelerating silencing of the oxidative stress response once reactive oxygen species (ROS) have been cleared. Mediates ubiquitination of POLB via atypical 'Lys-27'-linked and mixed ubiquitin chains in a BER complex-dependent manner, controlling cellular POLB levels and chromatin loading; thereby acts as a regulator of DNA repair pathway choice by promoting base excision repair (BER) over double-strand break (DSB) repair at complex DNA lesion sites. Mediates ubiquitination of FZD9, targeting it for lysosomal degradation and reducing FZD9 surface expression, thereby attenuating WNT9A/FZD9B signaling and influencing hematopoietic stem cell proliferation.
  Evidence for the pathway: by similarity
Member: Ubiquitin-like modifier-activating enzyme 1, gene UBA1, UniProt A3KMV5, EC 6.2.1.45
  ATP + ubiquitin + [E1 ubiquitin-activating enzyme]-L-cysteine = AMP + diphosphate + S-ubiquitinyl-[E1 ubiquitin-activating enzyme]-L-cysteine.
  Location: Cytoplasm. Mitochondrion. Nucleus
  Evidence for the pathway: by similarity
Member: Ubiquitin-conjugating enzyme E2 B, gene UBE2B, UniProt Q32P99, EC 2.3.2.23
  S-ubiquitinyl-[E1 ubiquitin-activating enzyme]-L-cysteine + [E2 ubiquitin-conjugating enzyme]-L-cysteine = [E1 ubiquitin-activating enzyme]-L-cysteine + S-ubiquitinyl-[E2 ubiquitin-conjugating enzyme]-L-cysteine.
  Location: Cell membrane. Nucleus
  Evidence for the pathway: by similarity
Member: Ubiquitin-conjugating enzyme E2 C, gene UBE2C, UniProt Q32PA5, EC 2.3.2.23, 2.3.2.24
  S-ubiquitinyl-[E1 ubiquitin-activating enzyme]-L-cysteine + [E2 ubiquitin-conjugating enzyme]-L-cysteine = [E1 ubiquitin-activating enzyme]-L-cysteine + S-ubiquitinyl-[E2 ubiquitin-conjugating enzyme]-L-cysteine.
  S-ubiquitinyl-[E1 ubiquitin-activating enzyme]-L-cysteine + [acceptor protein]-L-lysine = [E1 ubiquitin-activating enzyme]-L-cysteine + N(6)-monoubiquitinyl-[acceptor protein]-L-lysine.
  Evidence for the pathway: by sequence model
Member: Ubiquitin-conjugating enzyme E2 D1, gene UBE2D1, UniProt Q2TA10, EC 2.3.2.23, 2.3.2.24
  S-ubiquitinyl-[E1 ubiquitin-activating enzyme]-L-cysteine + [E2 ubiquitin-conjugating enzyme]-L-cysteine = [E1 ubiquitin-activating enzyme]-L-cysteine + S-ubiquitinyl-[E2 ubiquitin-conjugating enzyme]-L-cysteine.
  S-ubiquitinyl-[E1 ubiquitin-activating enzyme]-L-cysteine + [acceptor protein]-L-lysine = [E1 ubiquitin-activating enzyme]-L-cysteine + N(6)-monoubiquitinyl-[acceptor protein]-L-lysine.
  Location: Cytoplasm
  Function: Accepts ubiquitin from the E1 complex and catalyzes its covalent attachment to other proteins. In vitro catalyzes 'Lys-48'-linked polyubiquitination. Mediates the selective degradation of short-lived and abnormal proteins. Functions in the E6/E6-AP-induced ubiquitination of p53/TP53. Mediates ubiquitination of PEX5 and auto-ubiquitination of STUB1, TRAF6 and TRIM63/MURF1. Ubiquitinates STUB1-associated HSP90AB1 in vitro. Lacks inherent specificity for any particular lysine residue of ubiquitin. Essential for viral activation of IRF3. Mediates polyubiquitination of CYP3A4.
  Evidence for the pathway: by sequence model
Member: Ubiquitin-conjugating enzyme E2 D2, gene UBE2D2, UniProt Q1RMX2, EC 2.3.2.23, 2.3.2.24
  S-ubiquitinyl-[E1 ubiquitin-activating enzyme]-L-cysteine + [E2 ubiquitin-conjugating enzyme]-L-cysteine = [E1 ubiquitin-activating enzyme]-L-cysteine + S-ubiquitinyl-[E2 ubiquitin-conjugating enzyme]-L-cysteine.
  S-ubiquitinyl-[E1 ubiquitin-activating enzyme]-L-cysteine + [acceptor protein]-L-lysine = [E1 ubiquitin-activating enzyme]-L-cysteine + N(6)-monoubiquitinyl-[acceptor protein]-L-lysine.
  Evidence for the pathway: by sequence model
Member: Ubiquitin-conjugating enzyme E2 D3, gene UBE2D3, UniProt Q3ZCF7, EC 2.3.2.23, 2.3.2.24
  S-ubiquitinyl-[E1 ubiquitin-activating enzyme]-L-cysteine + [E2 ubiquitin-conjugating enzyme]-L-cysteine = [E1 ubiquitin-activating enzyme]-L-cysteine + S-ubiquitinyl-[E2 ubiquitin-conjugating enzyme]-L-cysteine.
  S-ubiquitinyl-[E1 ubiquitin-activating enzyme]-L-cysteine + [acceptor protein]-L-lysine = [E1 ubiquitin-activating enzyme]-L-cysteine + N(6)-monoubiquitinyl-[acceptor protein]-L-lysine.
  Regulation: In oocytes and preimplantation embryos, E2 ubiquitin-protein transferase activity is inhibited by cytoplasmic lattices, which trap UBE2D3 in a compact autoinhibited conformation.
  Location: Cell membrane; Peripheral membrane protein. Endosome membrane; Peripheral membrane protein
  Evidence for the pathway: by sequence model
Member: Ubiquitin-conjugating enzyme E2 E3, gene UBE2E3, UniProt Q2T9X7, EC 2.3.2.23
  S-ubiquitinyl-[E1 ubiquitin-activating enzyme]-L-cysteine + [E2 ubiquitin-conjugating enzyme]-L-cysteine = [E1 ubiquitin-activating enzyme]-L-cysteine + S-ubiquitinyl-[E2 ubiquitin-conjugating enzyme]-L-cysteine.
  Location: Nucleus. Cytoplasm
  Function: Accepts ubiquitin from the E1 complex and catalyzes its covalent attachment to other proteins. In vitro catalyzes 'Lys-11'- and 'Lys-48'-, as well as 'Lys-63'-linked polyubiquitination. Participates in the regulation of transepithelial sodium transport in renal cells.
  Evidence for the pathway: by sequence model
Member: Ubiquitin-conjugating enzyme E2 G2, gene UBE2G2, UniProt Q17QG5, EC 2.3.2.23
  S-ubiquitinyl-[E1 ubiquitin-activating enzyme]-L-cysteine + [E2 ubiquitin-conjugating enzyme]-L-cysteine = [E1 ubiquitin-activating enzyme]-L-cysteine + S-ubiquitinyl-[E2 ubiquitin-conjugating enzyme]-L-cysteine.
  Location: Endoplasmic reticulum. Lipid droplet
  Evidence for the pathway: by sequence model
Member: Ubiquitin-conjugating enzyme E2 H, gene UBE2H, UniProt Q32LN1, EC 2.3.2.23, 2.3.2.24
  S-ubiquitinyl-[E1 ubiquitin-activating enzyme]-L-cysteine + [E2 ubiquitin-conjugating enzyme]-L-cysteine = [E1 ubiquitin-activating enzyme]-L-cysteine + S-ubiquitinyl-[E2 ubiquitin-conjugating enzyme]-L-cysteine.
  S-ubiquitinyl-[E1 ubiquitin-activating enzyme]-L-cysteine + [acceptor protein]-L-lysine = [E1 ubiquitin-activating enzyme]-L-cysteine + N(6)-monoubiquitinyl-[acceptor protein]-L-lysine.
  Function: Accepts ubiquitin from the E1 complex and catalyzes its covalent attachment to other proteins. E2 ubiquitin conjugating enzyme that transfers ubiquitin to MAEA, a core component of the CTLH E3 ubiquitin-protein ligase complex. In vitro catalyzes 'Lys-11'- and 'Lys-48'-linked polyubiquitination. Capable, in vitro, to ubiquitinate histone H2A.
  Evidence for the pathway: by sequence model
Member: Ubiquitin-conjugating enzyme E2 J2, gene UBE2J2, UniProt Q2TA03, EC 2.3.2.23
  S-ubiquitinyl-[E1 ubiquitin-activating enzyme]-L-cysteine + [E2 ubiquitin-conjugating enzyme]-L-cysteine = [E1 ubiquitin-activating enzyme]-L-cysteine + S-ubiquitinyl-[E2 ubiquitin-conjugating enzyme]-L-cysteine.
  Location: Endoplasmic reticulum membrane; Single-pass type IV membrane protein
  Evidence for the pathway: by sequence model
Member: Ubiquitin-conjugating enzyme E2 K, gene UBE2K, UniProt P61085, EC 2.3.2.23
  S-ubiquitinyl-[E1 ubiquitin-activating enzyme]-L-cysteine + [E2 ubiquitin-conjugating enzyme]-L-cysteine = [E1 ubiquitin-activating enzyme]-L-cysteine + S-ubiquitinyl-[E2 ubiquitin-conjugating enzyme]-L-cysteine.
  Location: Cytoplasm
  Function: Accepts ubiquitin from the E1 complex and catalyzes its covalent attachment to other proteins. In vitro, in the presence or in the absence of BRCA1-BARD1 E3 ubiquitin-protein ligase complex, catalyzes the synthesis of 'Lys-48'-linked polyubiquitin chains. Does not transfer ubiquitin directly to but elongates monoubiquitinated substrate protein. Mediates the selective degradation of short-lived and abnormal proteins, such as the endoplasmic reticulum-associated degradation (ERAD) of misfolded lumenal proteins. Ubiquitinates huntingtin. May mediate foam cell formation by the suppression of apoptosis of lipid-bearing macrophages through ubiquitination and subsequence degradation of p53/TP53 (By similarity). Proposed to be involved in ubiquitination and proteolytic processing of NF-kappa-B; in vitro supports ubiquitination of NFKB1.
  Evidence for the pathway: by sequence model
Member: Ubiquitin-conjugating enzyme E2 L3, gene UBE2L3, UniProt Q3MHP1, EC 2.3.2.23
  S-ubiquitinyl-[E1 ubiquitin-activating enzyme]-L-cysteine + [E2 ubiquitin-conjugating enzyme]-L-cysteine = [E1 ubiquitin-activating enzyme]-L-cysteine + S-ubiquitinyl-[E2 ubiquitin-conjugating enzyme]-L-cysteine.
  Location: Nucleus. Cytoplasm
  Evidence for the pathway: by sequence model
Member: Ubiquitin/ISG15-conjugating enzyme E2 L6, gene UBE2L6, UniProt A5PJC4, EC 2.3.2.23
  S-ubiquitinyl-[E1 ubiquitin-activating enzyme]-L-cysteine + [E2 ubiquitin-conjugating enzyme]-L-cysteine = [E1 ubiquitin-activating enzyme]-L-cysteine + S-ubiquitinyl-[E2 ubiquitin-conjugating enzyme]-L-cysteine.
  Function: Catalyzes the covalent attachment of ubiquitin to other proteins. Functions in the E6/E6-AP-induced ubiquitination of p53/TP53. Promotes ubiquitination and subsequent proteasomal degradation of FLT3.
  Evidence for the pathway: by sequence model
Member: Ubiquitin-conjugating enzyme E2 N, gene UBE2N, UniProt Q0P5K3, EC 2.3.2.23
  S-ubiquitinyl-[E1 ubiquitin-activating enzyme]-L-cysteine + [E2 ubiquitin-conjugating enzyme]-L-cysteine = [E1 ubiquitin-activating enzyme]-L-cysteine + S-ubiquitinyl-[E2 ubiquitin-conjugating enzyme]-L-cysteine.
  Regulation: Activity is inhibited by binding to OTUB1, which prevents 'Lys-63'-linked polyubiquitination (By similarity). Activity is inhibited by GPS2, leading to prevent 'Lys-63'-linked polyubiquitination (By similarity).
  Function: The UBE2V1-UBE2N and UBE2V2-UBE2N heterodimers catalyze the synthesis of non-canonical 'Lys-63'-linked polyubiquitin chains. This type of polyubiquitination does not lead to protein degradation by the proteasome. Mediates transcriptional activation of target genes. Plays a role in the control of progress through the cell cycle and differentiation. Plays a role in the error-free DNA repair pathway and contributes to the survival of cells after DNA damage. Acts together with the E3 ligases, HLTF and SHPRH, in the 'Lys-63'-linked poly-ubiquitination of PCNA upon genotoxic stress, which is required for DNA repair. Appears to act together with E3 ligase RNF5 in the 'Lys-63'-linked polyubiquitination of JKAMP thereby regulating JKAMP function by decreasing its association with components of the proteasome and ERAD. Promotes TRIM5 capsid-specific restriction activity and the UBE2V1-UBE2N heterodimer acts in concert with TRIM5 to generate 'Lys-63'-linked polyubiquitin chains which activate the MAP3K7/TAK1 complex which in turn results in the induction and expression of NF-kappa-B and MAPK-responsive inflammatory genes. Together with RNF135 and UB2V1, catalyzes the viral RNA-dependent 'Lys-63'-linked polyubiquitination of RIGI to activate the downstream signaling pathway that leads to interferon beta production (By similarity). UBE2V1-UBE2N together with TRAF3IP2 E3 ubiquitin ligase mediate 'Lys-63'-linked polyubiquitination of TRAF6, a component of IL17A-mediated signaling pathway.
  Evidence for the pathway: by sequence model
Member: Ubiquitin-conjugating enzyme E2 Q2, gene UBE2Q2, UniProt Q32L27, EC 2.3.2.23
  S-ubiquitinyl-[E1 ubiquitin-activating enzyme]-L-cysteine + [E2 ubiquitin-conjugating enzyme]-L-cysteine = [E1 ubiquitin-activating enzyme]-L-cysteine + S-ubiquitinyl-[E2 ubiquitin-conjugating enzyme]-L-cysteine.
  Location: Cytoplasm
  Function: Accepts ubiquitin from the E1 complex and catalyzes its covalent attachment to other proteins. In vitro catalyzes 'Lys-48'-linked polyubiquitination.
  Evidence for the pathway: by sequence model
Member: Ubiquitin-conjugating enzyme E2 S, gene UBE2S, UniProt Q1RML1, EC 2.3.2.23
  S-ubiquitinyl-[E1 ubiquitin-activating enzyme]-L-cysteine + [E2 ubiquitin-conjugating enzyme]-L-cysteine = [E1 ubiquitin-activating enzyme]-L-cysteine + S-ubiquitinyl-[E2 ubiquitin-conjugating enzyme]-L-cysteine.
  Function: Accepts ubiquitin from the E1 complex and catalyzes its covalent attachment to other proteins. Catalyzes 'Lys-11'-linked polyubiquitination. Acts as an essential factor of the anaphase promoting complex/cyclosome (APC/C), a cell cycle-regulated ubiquitin ligase that controls progression through mitosis. Acts by specifically elongating 'Lys-11'-linked polyubiquitin chains initiated by the E2 enzyme UBE2C/UBCH10 on APC/C substrates, enhancing the degradation of APC/C substrates by the proteasome and promoting mitotic exit. Also acts by elongating ubiquitin chains initiated by the E2 enzyme UBE2D1/UBCH5 in vitro; it is however unclear whether UBE2D1/UBCH5 acts as an E2 enzyme for the APC/C in vivo. Also involved in ubiquitination and subsequent degradation of VHL, resulting in an accumulation of HIF1A. In vitro able to promote polyubiquitination using all 7 ubiquitin Lys residues, except 'Lys-48'-linked polyubiquitination.
  Evidence for the pathway: by sequence model
Member: Ubiquitin-conjugating enzyme E2 T, gene UBE2T, UniProt Q32LD2, EC 2.3.2.23
  S-ubiquitinyl-[E1 ubiquitin-activating enzyme]-L-cysteine + [E2 ubiquitin-conjugating enzyme]-L-cysteine = [E1 ubiquitin-activating enzyme]-L-cysteine + S-ubiquitinyl-[E2 ubiquitin-conjugating enzyme]-L-cysteine.
  Location: Nucleus
  Evidence for the pathway: by sequence model
Member: Ubiquitin-conjugating enzyme E2 W, gene UBE2W, UniProt A6H795, EC 2.3.2.23, 2.3.2.25
  S-ubiquitinyl-[E1 ubiquitin-activating enzyme]-L-cysteine + [E2 ubiquitin-conjugating enzyme]-L-cysteine = [E1 ubiquitin-activating enzyme]-L-cysteine + S-ubiquitinyl-[E2 ubiquitin-conjugating enzyme]-L-cysteine.
  S-ubiquitinyl-[E1 ubiquitin-activating enzyme]-L-cysteine + [acceptor protein]-N-terminal-amino acid = [E1 ubiquitin-activating enzyme]-L-cysteine + N-terminal-ubiquitinyl-[acceptor protein].
  Location: Nucleus
  Evidence for the pathway: by sequence model
Member: E3 ubiquitin-protein ligase E3D, gene UBE3D, UniProt Q1JQA1, EC 2.3.2.26
  S-ubiquitinyl-[E2 ubiquitin-conjugating enzyme]-L-cysteine + [acceptor protein]-L-lysine = [E2 ubiquitin-conjugating enzyme]-L-cysteine + N(6)-ubiquitinyl-[acceptor protein]-L-lysine.
  Location: Cytoplasm
  Function: E3 ubiquitin-protein ligase which accepts ubiquitin from specific E2 ubiquitin-conjugating enzymes, and transfers it to substrates, generally promoting their degradation by the proteasome. Independently of its E3 ubiquitin-protein ligase activity, acts as an inhibitor of CPSF3 endonuclease activity by blocking CPSF3 active site.
  Evidence for the pathway: by similarity
Member: Ubiquitin conjugation factor E4 A, gene UBE4A, UniProt A5PKG6, EC 2.3.2.27
  S-ubiquitinyl-[E2 ubiquitin-conjugating enzyme]-L-cysteine + [acceptor protein]-L-lysine = [E2 ubiquitin-conjugating enzyme]-L-cysteine + N(6)-ubiquitinyl-[acceptor protein]-L-lysine.
  Location: Cytoplasm
  Evidence for the pathway: by similarity
Member: E3 ubiquitin-protein ligase UHRF1, gene UHRF1, UniProt A7E320, EC 2.3.2.27
  S-ubiquitinyl-[E2 ubiquitin-conjugating enzyme]-L-cysteine + [acceptor protein]-L-lysine = [E2 ubiquitin-conjugating enzyme]-L-cysteine + N(6)-ubiquitinyl-[acceptor protein]-L-lysine.
  Regulation: In oocytes and preimplantation embryos, E3 ubiquitin-protein ligase activity is inhibited by cytoplasmic lattices, which trap UHRF1 in a compact autoinhibited conformation.
  Location: Nucleus. Chromosome
  Evidence for the pathway: by similarity
Member: WD repeat and SOCS box-containing protein 2, gene WSB2, UniProt Q0V8J1
  Function: May be a substrate-recognition component of a SCF-like ECS (Elongin-Cullin-SOCS-box protein) E3 ubiquitin ligase complex which mediates the ubiquitination and subsequent proteasomal degradation of target proteins.
Member: E3 ubiquitin-protein ligase ZNRF1, gene ZNRF1, UniProt F1MM41, EC 2.3.2.27
  S-ubiquitinyl-[E2 ubiquitin-conjugating enzyme]-L-cysteine + [acceptor protein]-L-lysine = [E2 ubiquitin-conjugating enzyme]-L-cysteine + N(6)-ubiquitinyl-[acceptor protein]-L-lysine.
  Location: Endosome. Lysosome. Membrane; Peripheral membrane protein. Cytoplasmic vesicle, secretory vesicle, synaptic vesicle membrane; Peripheral membrane protein
  Function: E3 ubiquitin-protein ligase that plays a role in different processes including cell differentiation, receptor recycling or regulation of inflammation. Mediates the ubiquitination of AKT1 and GLUL, thereby playing a role in neuron cells differentiation. Plays a role in the establishment and maintenance of neuronal transmission and plasticity. Regulates Schwann cells differentiation by mediating ubiquitination of GLUL. Promotes neurodegeneration by mediating 'Lys-48'-linked polyubiquitination and subsequent degradation of AKT1 in axons: degradation of AKT1 prevents AKT1-mediated phosphorylation of GSK3B, leading to GSK3B activation and phosphorylation of DPYSL2/CRMP2 followed by destabilization of microtubule assembly in axons. Ubiquitinates the Na(+)/K(+) ATPase alpha-1 subunit/ATP1A1 and thereby influences its endocytosis and/or degradation. Controls ligand-induced EGFR signaling via mediating receptor ubiquitination and recruitment of the ESCRT machinery. Acts as a negative feedback mechanism controlling TLR3 trafficking by mediating TLR3 'Lys-63'-linked polyubiquitination to reduce type I IFN production. Modulates inflammation by promoting caveolin-1/CAV1 ubiquitination and degradation to regulate TLR4-activated immune response.
  Evidence for the pathway: by similarity
Member: Zinc finger SWIM domain-containing protein 8, gene ZSWIM8, UniProt A7E305
  Location: Cytoplasm, cytosol
  Function: Substrate recognition component of a SCF-like E3 ubiquitin-protein ligase complex that promotes target-directed microRNA degradation (TDMD), a process that mediates degradation of microRNAs (miRNAs) (By similarity). The SCF-like E3 ubiquitin-protein ligase complex acts by catalyzing ubiquitination and subsequent degradation of AGO proteins (AGO1, AGO2, AGO3 and/or AGO4), thereby exposing miRNAs for degradation (By similarity). Specifically recognizes and binds AGO proteins when they are engaged with a TDMD target (By similarity). May also acts as a regulator of axon guidance: specifically recognizes misfolded ROBO3 and promotes its ubiquitination and subsequent degradation (By similarity). Plays an essential role for proper embryonic development of heart and lung. Controls protein quality of DAB1, a key signal molecule for brain development, thus protecting its signaling strength. Mechanistically, recognizes intrinsically disordered regions of DAB1 and eliminates misfolded DAB1 that cannot be properly phosphorylated (By similarity).
  Evidence for the pathway: by similarity
